Proteinogenic Amino Acid Biosynthesis (MetaCyc pathway class)

ModelSEED biochemistry holds 261 reactions in this class.

Broader classes: Amino Acid Biosynthesis

Narrower classes: Ammonia Assimilation; Glycine Biosynthesis; L-alanine Biosynthesis; L-arginine Biosynthesis; L-asparagine Biosynthesis; L-aspartate Biosynthesis; L-cysteine Biosynthesis; L-glutamate Biosynthesis; L-glutamine Biosynthesis; L-histidine Biosynthesis; L-homocysteine Degradation; L-isoleucine Biosynthesis; L-leucine Biosynthesis; L-lysine Biosynthesis; L-methionine Biosynthesis; L-methionine De Novo Biosynthesis; L-methionine Salvage; L-phenylalanine Biosynthesis; L-proline Biosynthesis; L-pyrrolysine Biosynthesis; L-selenocysteine Biosynthesis; L-serine Biosynthesis; L-threonine Biosynthesis; L-tryptophan Biosynthesis; L-tyrosine Biosynthesis; L-valine Biosynthesis; S-adenosyl-L-methionine cycle; S-methyl-5-thio-α-D-ribose 1-phosphate degradation

Pathways whose reactions all fall in this class (134):
- 3-dehydroquinate biosynthesis I (2 reactions)
- 4-hydroxyphenylpyruvate biosynthesis (1 reactions)
- ammonia assimilation cycle I (2 reactions)
- ammonia assimilation cycle II (2 reactions)
- ammonia assimilation cycle III (2 reactions)
- assimilatory sulfate reduction I (5 reactions)
- chorismate biosynthesis from 3-dehydroquinate (10 reactions)
- chorismate biosynthesis I (12 reactions)
- cyanide degradation (1 reactions)
- cyanide detoxification I (3 reactions)
- glycine biosynthesis I (2 reactions)
- glycine biosynthesis II (4 reactions)
- glycine biosynthesis III (1 reactions)
- glycine biosynthesis IV (1 reactions)
- glycine cleavage (4 reactions)
- homocysteine and cysteine interconversion (3 reactions)
- imidazole-lactate degradation (4 reactions)
- L-alanine biosynthesis I (3 reactions)
- L-alanine biosynthesis II (1 reactions)
- L-alanine biosynthesis III (2 reactions)
- L-alanine degradation III (1 reactions)
- L-arginine biosynthesis I (via L-ornithine) (9 reactions)
- L-arginine biosynthesis II (acetyl cycle) (9 reactions)
- L-arginine biosynthesis III (via N-acetyl-L-citrulline) (9 reactions)
- L-arginine biosynthesis IV (archaebacteria) (9 reactions)
- L-arginine degradation I (arginase pathway) (3 reactions)
- L-arginine degradation VI (arginase 2 pathway) (6 reactions)
- L-arginine degradation VII (arginase 3 pathway) (1 reactions)
- L-asparagine biosynthesis I (1 reactions)
- L-asparagine biosynthesis II (1 reactions)
- L-asparagine biosynthesis III (tRNA-dependent) (2 reactions)
- L-aspartate biosynthesis (1 reactions)
- L-aspartate degradation I (1 reactions)
- L-cysteine biosynthesis I (2 reactions)
- L-cysteine biosynthesis II (tRNA-dependent) (3 reactions)
- L-cysteine biosynthesis III (from L-homocysteine) (4 reactions)
- L-cysteine biosynthesis IX (Trichomonas vaginalis) (3 reactions)
- L-cysteine biosynthesis V (mycobacteria) (4 reactions)
- L-cysteine biosynthesis VI (from L-methionine) (6 reactions)
- L-cysteine biosynthesis VII (from S-sulfo-L-cysteine) (6 reactions)
- L-cysteine biosynthesis VIII (Thermococcus kodakarensis) (2 reactions)
- L-glutamate and L-glutamine biosynthesis (7 reactions)
- L-glutamate biosynthesis I (1 reactions)
- L-glutamate biosynthesis II (3 reactions)
- L-glutamate biosynthesis III (1 reactions)
- L-glutamate biosynthesis IV (1 reactions)
- L-glutamate biosynthesis V (1 reactions)
- L-glutamate degradation I (1 reactions)
- L-glutamate degradation II (2 reactions)
- L-glutamate degradation X (3 reactions)
- L-glutamine biosynthesis I (1 reactions)
- L-glutamine biosynthesis III (10 reactions)
- L-glutamine degradation II (1 reactions)
- L-histidine biosynthesis (10 reactions)
- L-histidine degradation IV (4 reactions)
- L-homocysteine biosynthesis (2 reactions)
- L-homoserine biosynthesis (5 reactions)
- L-isoleucine biosynthesis I (from threonine) (7 reactions)
- L-isoleucine biosynthesis II (8 reactions)
- L-isoleucine biosynthesis III (7 reactions)
- L-isoleucine biosynthesis IV (7 reactions)
- L-isoleucine biosynthesis V (3 reactions)
- L-leucine biosynthesis (6 reactions)
- L-lysine biosynthesis I (10 reactions)
- L-lysine biosynthesis II (10 reactions)
- L-lysine biosynthesis III (8 reactions)
- L-lysine biosynthesis IV (9 reactions)
- L-lysine biosynthesis V (14 reactions)
- L-lysine biosynthesis VI (8 reactions)
- L-methionine biosynthesis I (8 reactions)
- L-methionine biosynthesis II (plants) (6 reactions)
- L-methionine biosynthesis III (5 reactions)
- L-methionine biosynthesis IV (archaea) (5 reactions)
- L-methionine degradation I (to L-homocysteine) (3 reactions)
- L-methionine salvage cycle I (bacteria and plants) (11 reactions)
- L-methionine salvage cycle II (plants) (10 reactions)
- L-methionine salvage cycle III (10 reactions)
- L-methionine salvage from L-homocysteine (4 reactions)
- L-ornithine biosynthesis I (5 reactions)
- L-ornithine biosynthesis II (6 reactions)
- L-phenylalanine biosynthesis I (3 reactions)
- L-phenylalanine biosynthesis II (3 reactions)
- L-phenylalanine biosynthesis III (cytosolic, plants) (2 reactions)
- L-proline biosynthesis I (6 reactions)
- L-proline biosynthesis II (from arginine) (8 reactions)
- L-proline biosynthesis III (7 reactions)
- L-proline biosynthesis IV (2 reactions)
- L-pyrrolysine biosynthesis (4 reactions)
- L-selenocysteine biosynthesis I (bacteria) (3 reactions)
- L-selenocysteine biosynthesis II (archaea and eukaryotes) (5 reactions)
- L-serine biosynthesis I (3 reactions)
- L-serine biosynthesis II (6 reactions)
- L-threonine biosynthesis (2 reactions)
- L-tryptophan biosynthesis (6 reactions)
- L-tyrosine biosynthesis I (3 reactions)
- L-tyrosine biosynthesis II (3 reactions)
- L-tyrosine biosynthesis III (3 reactions)
- L-tyrosine biosynthesis IV (1 reactions)
- L-valine biosynthesis (6 reactions)
- nitric oxide biosynthesis II (mammals) (4 reactions)
- S-adenosyl-L-methionine biosynthesis (1 reactions)
- S-adenosyl-L-methionine cycle I (5 reactions)
- S-adenosyl-L-methionine cycle II (4 reactions)
- S-methyl-5'-thioadenosine degradation I (2 reactions)
- S-methyl-5'-thioadenosine degradation II (1 reactions)
- S-methyl-5'-thioadenosine degradation IV (1 reactions)
- S-methyl-5-thio-α-D-ribose 1-phosphate degradation I (6 reactions)
- S-methyl-5-thio-α-D-ribose 1-phosphate degradation II (4 reactions)
- S-methyl-L-methionine cycle (2 reactions)
- spermidine biosynthesis I (2 reactions)
- sulfate activation for sulfonation (3 reactions)
- superpathway of ammonia assimilation (plants) (3 reactions)
- superpathway of aromatic amino acid biosynthesis (23 reactions)
- superpathway of branched chain amino acid biosynthesis (19 reactions)
- superpathway of L-alanine biosynthesis (6 reactions)
- superpathway of L-asparagine biosynthesis (2 reactions)
- superpathway of L-cysteine biosynthesis (fungi) (5 reactions)
- superpathway of L-cysteine biosynthesis (mammalian) (7 reactions)
- superpathway of L-homoserine and L-methionine biosynthesis (13 reactions)
- superpathway of L-isoleucine biosynthesis I (15 reactions)
- superpathway of L-lysine, L-threonine and L-methionine biosynthesis I (24 reactions)
- superpathway of L-lysine, L-threonine and L-methionine biosynthesis II (18 reactions)
- superpathway of L-methionine biosynthesis (by sulfhydrylation) (16 reactions)
- superpathway of L-methionine biosynthesis (transsulfuration) (14 reactions)
- superpathway of L-phenylalanine and L-tyrosine biosynthesis (4 reactions)
- superpathway of L-phenylalanine biosynthesis (15 reactions)
- superpathway of L-serine and glycine biosynthesis I (5 reactions)
- superpathway of L-threonine biosynthesis (8 reactions)
- superpathway of L-tryptophan biosynthesis (18 reactions)
- superpathway of L-tyrosine biosynthesis (15 reactions)
- superpathway of S-adenosyl-L-methionine biosynthesis (14 reactions)
- superpathway of sulfate assimilation and cysteine biosynthesis (10 reactions)
- superpathway of sulfur amino acid biosynthesis (Saccharomyces cerevisiae) (10 reactions)
- trans-3-hydroxy-L-proline degradation (1 reactions)